RHEB
Organism: Homo sapiens
Identifier: Q15382
Protein name: GTP-binding protein Rheb

Regulation collected from pathway and interaction resources:
- TSC2 (Tuberin) inhibits (majority of sources) or activates RHEB [ACSN, ARN, BioGRID, HINT, HPRD, InnateDB, KEGG, SIGNOR, SPIKE, SignaLink3, Wang; PMID 16636147, 17680028, 20146692, 12906785, 15854902, 12771962, 12869586, 12820960, 12842888, 17077083, 30514904, 15340059, 20226003, 21071413, 23331499]
- MTOR (Serine/threonine-protein kinase mTOR) acts on RHEB [ARN, BioGRID, HINT, HPRD, InnateDB, PhosphoPoint, SPIKE, Wang; PMID 15854902, 15878852, 16098514, 17470430, 18550814, 15772076, 16915281, 16631613, 25351248, 29236692]
- TSC1 (Hamartin) inhibits RHEB [ACSN, KEGG, SIGNOR, Wang; PMID 14551205, 16636147, 17604271, 17680028, 17693255, 20146692, 20006481]
- RAF1 (RAF proto-oncogene serine/threonine-protein kinase) acts on RHEB [DOMINO, HINT, HPRD, Lit-BM-17, PhosphoPoint, SPIKE; PMID 19222999, 15854902, 16803888, 9001246, 15150271, 16189514]
- MAPKAPK5 (MAP kinase-activated protein kinase 5) inhibits RHEB [PhosphoSite, REACH, RLIMS-P, SIGNOR, Sparser, iPTMnet; PMID 21336308, 24863881, 25635535, 25790369, 26622727]
- BNIP3 (BCL2/adenovirus E1B 19 kDa protein-interacting protein 3) inhibits RHEB [InnateDB, KEGG, Lit-BM-17, SIGNOR, SPIKE; PMID 17928295, 19136941]
- TSC1+TSC2 complex inhibits RHEB [KEGG-MEDICUS, SIGNOR, SPIKE; PMID 15340059, 18075516]
- ATM (Serine-protein kinase ATM) acts on RHEB [HPRD, InnateDB, PhosphoPoint; PMID 15854902]
- ATR (Serine/threonine-protein kinase ATR) acts on RHEB [HPRD, InnateDB, PhosphoPoint; PMID 15854902]
- GAPDH (Glyceraldehyde-3-phosphate dehydrogenase) inhibits RHEB [SPIKE; PMID 19451232]
- Signalling regulators without a cited paper, each activates RHEB: AKT1 [Wang]
- Signalling regulators without a cited paper, each inhibits RHEB: SLC12A3 [KEGG]; TBC1D7+TSC1+TSC2 [KEGG-MEDICUS]
- hsa-miR-155-5p targets the mRNA of RHEB [ncRDeathDB; PMID 24130493, 24262949]
- hsa-miR-1301-3p targets the mRNA of RHEB [miRTarBase; PMID 32547198]
- hsa-miR-155* targets the mRNA of RHEB [ncRDeathDB; PMID 24130493]
- microRNAs without a cited paper, each targets the mRNA of RHEB: hsa-miR-1-3p [miR2Disease]
- Small molecules without a cited paper, each acts on RHEB: 5284616 [CancerDrugsDB]
- Phosphorylation at Ser130 by MAPKAPK5 [PhosphoSite, REACH, RLIMS-P, SIGNOR, Sparser; PMID 21336308, 24863881, 25635535, 25790369, 26622727]
- Binding partners, no direction known: PDE6D [HINT, HPRD, IntAct, Lit-BM-17, SPIKE; PMID 11980706, 22002721, 23698361, 23559067, 16189514]

Intercellular roles and location: intracellular
SIGNOR pathways: MTOR Signaling; Mitochondrial dynamics in T cell exhaustion; YAP/TAZ regulation
NetPath pathways: Follicle-stimulating hormone (FSH)
SignaLink pathways: Receptor tyrosine kinase; WNT